Compound: UDPMurNAc(oyl-L-Ala-gamma-D-Glu-L-Lys-D-Ala-D-Ser)
KEGG compound C20873
Also called: UDP-N-acetylmuramoyl-L-alanyl-gamma-D-glutamyl-L-lysyl-D-alanyl-D-serine; UDP-N-acetylmuramoyl-L-alanyl-D-glutamyl-L-lysyl-D-alanyl-D-serine

Properties
- Formula: C40H65N9O27P2
- Exact mass: 1165.3465
- Mol weight: 1165.9357

Pathways
- Vancomycin resistance (map01502)

Cross-references
- PubChem: 254741339
